Carotenoid biosynthetic pathway in Triticeae species
Durum Wheat (Triticum durum L.) Landraces Reveal Potential for the Improvement of Grain Carotenoid Esterification in Breeding Programs. María Dolores Requena-Ramírez, et al. Foods. 2021 Apr;10(4):757. PMC8067221, F3
